Defective SRD5A3 causes CDG-1q and KHRZ

Organism: Homo sapiens
Source: Reactome R-HSA-4755579

Parent pathway: Diseases associated with glycosylation precursor biosynthesis

Polyprenol reductase (SRD5A3), resident on the endoplasmic reticulum membrane, normally mediates the reduction of the alpha-isoprene unit of polyprenol (pPNOL) to form dolichol (DCHOL) in a NADPH-dependent manner (Cantagrel et al. 2010). DCHOLs are substrates required for the synthesis of the lipid-linked oligosaccharide (LLO) precursor used for N-glycosylation. Defects in SRD5A3 cause congenital disorder of glycosylation 1q (SRD5A3-CDG, CDG1q; MIM:612379), a neurodevelopmental disorder characterised by under-glycosylated serum glycoproteins resulting in nervous system development, psychomotor retardation, hypotonia, coagulation disorders and immunodeficiency (Cantagrel et al. 2010, Kasapkara et al. 2012). Defects in SRD5A3 can also cause Kahrizi syndrome (KHRZ; MIM:612713), a neurodevelopmental disorder characterised by mental retardation, cataracts, holes in eye structures, pathological curvature of the spine, and coarse facial features (Kahrizi et al. 2011).
References, PMID: 22240719, 20700148, 20637498

Steps:

1. Defective SRD5A3 does not reduce pPNOL to DCHOL
Polyprenol reductase (SRD5A3), resident on the endoplasmic reticulum membrane, normally mediates the reduction of the alpha-isoprene unit of polyprenol (pPNOL) to form dolichol (DCHOL) in a NADPH-dependent manner (Cantagrel et al. 2010). DCHOLs are substrates required for the synthesis of the lipid-linked oligosaccharide (LLO) precursor used for N-glycosylation. Defects in SRD5A3 cause congenital disorder of glycosylation 1q (SRD5A3-CDG, CDG1q; MIM:612379), a neurodevelopmental disorder characterised by under-glycosylated serum glycoproteins resulting in nervous system development, psychomotor retardation, hypotonia, coagulation disorders and immunodeficiency (Cantagrel et al. 2010, Kasapkara et al. 2012). Defects in SRD5A3 can also cause Kahrizi syndrome (KHRZ; MIM:612713), a neurodevelopmental disorder characterised by mental retardation, cataracts, holes in eye structures, pathological curvature of the spine, and coarse facial features (Kahrizi et al. 2011). Mutations that can cause SRD5A3-CDG are Q96*, Q107*, R142*, Y163* and S10* (Al-Gazali et al. 2008, Cantagrel et al. 2010). A mutation that can cause KHRZ is F69Lfs*2 (Kahrizi et al. 2009, Kahrizi et al. 2011).
Failed reaction: it does not take place, and no products form. Normal inputs: NADPH [cytosol] + pPNOL [cytoplasmic side of endoplasmic reticulum membrane]
Defective catalyst: SRD5A3 mutants [endoplasmic reticulum membrane], lacking its normal oxidoreductase activity, acting on the CH-CH group of donors, NAD or NADP as acceptor (EC 1.3.1)
Where:
  pPNOL = ditrans,polycis-polyprenol
  SRD5A3 mutants = any of SRD5A3 F69Lfs*2, SRD5A3 Q96*, SRD5A3 R142*, SRD5A3 S10*, SRD5A3 W107*, SRD5A3 Y163*
  SRD5A3 F69Lfs*2: with Replacement of residues 69 to 69 by L
References, PMID: 22240719, 20700148, 18271001, 18781183, 20637498

Participating genes (1): SRD5A3